Relations of Homo sapiens GARIN5B in Comparative Toxicogenomics Database, through Pathway Commons

GARIN5B is affected by N(alpha)-methyl-L-tryptophan [PMID 31054353]; N-methyl-4-phenylpyridinium [PMID 24810058]; Resveratrol [PMID 23557933]; aristolochic acid A [PMID 33212167]; benzo[a]pyrene [PMID 27901495]; butanal [PMID 26079696]; ethylparaben [PMID 37690743]; triclosan [PMID 30510588]; valproic acid [PMID 29154799].